Data on one enzyme class from the literature (BRENDA) (part 17 of 17)
Reaction: 2 glutathione +

Organism:
- chromate-tolerant mutant chr1-663T displays a significantly decreased specific glutathione reductase activity coded by the pgr1 (+) gene compared with its parental strain; Schizosaccharomyces pombe [Koosz 2008]

Enzyme: EC 1.8.1.7: glutathione-disulfide reductase.

References:
[Koosz 2008] Koosz, Z.; Gazdag, Z.; Miklos, I.; Benko, Z.; Belagyi, J.; Antal, J.; Meleg, B.; Pesti, M. Effects of decreased specific glutathione reductase activity in a chromate-tolerant mutant of Schizosaccharomyces pombe (2008), Folia Microbiol. (Praha), 53, 308-314.